Negative regulation of (Phosphorylation of JAK) in JAK STAT pathway ( JAK-STAT pathway and regulation pathway Diagram )

Organism: Homo sapiens
Source: INOH (Pathway Commons 12) IEV_0001844

References, PMID: 14607831

Steps:

Step 1: Dephosphorylation
Inputs: JAK_Yp {phosphorylated}
Outputs: JAK
Compartment: plasma membrane (extrinsic to internal side of plasma membrane)
Catalyst: SHP-1
Where:
  JAK_Yp: family of Homo sapiens JAK1, JAK3, TYK2, JAK2; Drosophila melanogaster hop
  JAK: family of Homo sapiens JAK1, JAK3, TYK2, JAK2; Drosophila melanogaster hop
  SHP-1: any of PTPN6
References, PMID: 14607831

Genes (5): JAK1, JAK2, JAK3, PTPN6, TYK2
Drosophila melanogaster genes: hop